MNXR150852: 2-(3-amino-3-carboxypropyl)histidine synthase

Reaction: S-methyl-5'-thioadenosine (MNXM1101977) + 2-[(3S)-amino-3-carboxypropyl]-L-histidine residue (MNXM728559) = S-adenosyl-L-methionine (MNXM1363767) + L-Histidine-[translation elongation factor 2] (MNXM96259)
Not balanced or not checked.
Compounds:
- S-methyl-5'-thioadenosine (MNXM1101977; chebi:17509), C11H15N5O3S, charge 0, SMILES CSC[C@H]1O[C@@H](N2C=NC3=C2N=CN=C3N)[C@H](O)[C@@H]1O
- 2-[(3S)-amino-3-carboxypropyl]-L-histidine residue (MNXM728559; chebi:73995), C10H14N4O3*2, charge 0, SMILES [*]N[C@@H](CC1=CN=C(CC[C@H]([NH3+])C(=O)[O-])N1)C([*])=O
- S-adenosyl-L-methionine (MNXM1363767; chebi:59789), C15H23N6O5S, charge 1, SMILES C[S+](CC[C@H]([NH3+])C(=O)[O-])C[C@H]1O[C@@H](N2C=NC3=C2N=CN=C3N)[C@H](O)[C@@H]1O
- L-Histidine-[translation elongation factor 2] (MNXM96259; keggC:C20663), C7H8N4O2*2, charge 0, SMILES [*]NC(=O)[C@H](CC1=CNC=N1)NC([*])=O
EC numbers: 2.5.1.108 (2-(3-amino-3-carboxypropyl)histidine synthase)

The same reaction in each source database:
- MetaCyc RXN-11371: S-adenosyl-L-methionine + an L-histidine-[translation elongation factor 2] => a 2-[(3S)-3-amino-3-carboxypropyl]-L-histidine-[translation elongation factor 2] + S-methyl-5'-thioadenosine + H+
